a [protein] C-terminal L-alaninyl-(2S)-2-amino-2-sulfanylacetate (cpd45328) in ModelSEED biochemistry

formula C5H9N2O3RS, charge 0; SMILES *[NH2+][C@@H](C)C(=O)N[C@@H](S)C(=O)[O-]

MetaCyc Protein-Ala-2N-2S-Acetate

Formed in:
- O2 + a [protein] C-terminal L-alaninyl-L-cysteine <=> Formate + H+ + a [protein] C-terminal L-alaninyl-(2S)-2-amino-2-sulfanylacetate (rxn59907)
Consumed in:
- Cx-SAM + a [protein] C-terminal L-alaninyl-(2S)-2-amino-2-sulfanylacetate <=> S-Adenosyl-homocysteine + H+ + a [protein] C-terminal L-alaninyl-thia-L-glutamate (rxn60679)